propiconazole
Danio rerio, Comparative Toxicogenomics Database, MeSH C045950

Propiconazole results in decreased expression of mRNA:
- abca1a, adob, and2, ankrd9, anxa1a, apom, arrdc3b, b4galt1, ba1l, bicdl2, cdkn1d, cebpd, cetp, chac1, ckmt1, col10a1a, cox4i1l, cox6b1, crybgx, dao.1, dao.2, dao.3, dhrs13a.2, egln1b, egln2, enam, epd, ero1a, fkbp5, fosab, g6pc1a.1, g6pc1a.2, gadd45ba, glula, gngt2b, hbaa1, hbbe2, HBZ, hif1an, hunk, igfn1.3, il17ra1a, inpp4ab, klf11a, klf3, klf9, krt15, lygl1, lyz, mb, MUC5AC, muc5.2, neurod6b, nfkbiaa, nmnat1, nr1d2a, nt5dc2, opn1lw2, p4ha1b, p4ha2, paics, pfkfb3, pfkfb4b, pgam1a, pgpep1l, pik3r3a, pim2, ponzr3, ponzr4, ppp1r3ab, pvalb7, rasd1, rel, rgl3a, rnf145a, sec23b, selenop, sgk2b, sik1, slc16a12b, slc43a2b, slco2a1, socs3a, soul5l, spata13, stk35, stx11b.1, tcima, tefb, tnni4b.3, tob1a, txnipa, ucp2, wsb1, zc2hc1a (PMID 29458080)

Propiconazole results in increased expression of mRNA:
- acaca, acox1, agpat4, cpt1aa, cyp51a1, cyp7a1, dgat2, dhcr7, fasn, hmgcra, hmgcrb, pparab, srebf1 (PMID 30950260)
- cyp1a, cyp26a1, dhrs13l1, hoxb6b, hspb9, ins, plekhf1, rhbdd3, tp53, ugt1ab, zc3hc1 (PMID 29458080)

Propiconazole results in decreased expression of protein:
- fasn, lpla (PMID 30950260)

Interactions in context:
- propiconazole binds to and results in increased activity of ESR1 protein (PMID 33049310)
- propiconazole binds to and results in increased activity of ESR2B protein (PMID 33049310)
- propiconazole binds to and results in decreased activity of THRB protein (PMID 33049310)

Effects on cell and tissue processes:
- propiconazole results in increased cholesterol metabolic process, in Tissues (PMID 30950260)
- [propiconazole results in increased cholesterol metabolic process] which results in decreased abundance of Cholesterol, in Tissues (PMID 30950260)
- propiconazole results in increased fatty acid metabolic process, in Tissues (PMID 30950260)
- [propiconazole results in increased fatty acid metabolic process] which results in decreased abundance of arachidic acid, in Tissues (PMID 30950260)
- [propiconazole results in increased fatty acid metabolic process] which results in decreased abundance of eicosenoic acid, in Tissues (PMID 30950260)
- [propiconazole results in increased fatty acid metabolic process] which results in decreased abundance of eicosenoic acid analog, in Tissues (PMID 30950260)
- [propiconazole results in increased fatty acid metabolic process] which results in decreased abundance of Palmitic Acid, in Tissues (PMID 30950260)
- [propiconazole results in increased fatty acid metabolic process] which results in decreased abundance of stearic acid, in Tissues (PMID 30950260)
- [propiconazole results in increased fatty acid metabolic process] which results in increased abundance of methyl oleate, in Tissues (PMID 30950260)
- propiconazole results in decreased hatching, in Embryo, Nonmammalian (PMID 30950260)
- propiconazole results in decreased larval development, in Tissues (PMID 30950260)
- propiconazole results in decreased larval development, in Body Regions (PMID 30950260)
- propiconazole results in decreased locomotion involved in locomotory behavior (PMID 30950260)
- propiconazole results in increased negative regulation of embryonic development, in Embryo, Nonmammalian (PMID 30950260)
